Cefadroxil
KEGG drug group DG00551

Class:
  Antibacterial
  DG01710  beta-Lactam antibiotic
  DG01714  Cephalosporin skeleton group
  DG01488  Cephem
  DG01774  First-generation cephalosporin

Members:
  D00257  Cefadroxil (JAN)
  D02353  Cefadroxil (USP)  <US>

Comment:
  ATC code: J01DB05
